Mamdc4 mouse PMID:29322087
GO-CAM causal activity model. Organism: Mus musculus.

Activities:
1. activity of Mamdc4 [PMID 29322087]
   is causally upstream of or within step 2 (enterocyte differentiation) [PMID 29322087]
2. enterocyte differentiation
   occurs in: small intestine [PMID 29322087]
3. activity of Mamdc4 [PMID 29322087]
   is causally upstream of or within step 4 (cell morphogenesis) [PMID 29322087]
4. cell morphogenesis
   occurs in: enterocyte [PMID 29322087]
5. activity of Mamdc4 [PMID 29322087]
   is causally upstream of or within step 6 (endocytic recycling) [PMID 29322087]
6. endocytic recycling
   occurs in: enterocyte [PMID 29322087]
7. activity of Mamdc4 [PMID 29322087]
   is causally upstream of or within step 8 (lysosome organization) [PMID 29322087]
8. lysosome organization
   occurs in: enterocyte [PMID 29322087]
9. activity of Mamdc4 [PMID 29322087]
   is causally upstream of or within step 10 (microvillus assembly) [PMID 29322087]
10. microvillus assembly
   occurs in: enterocyte [PMID 29322087]
11. activity of Mamdc4 [PMID 29322087]
   is causally upstream of or within endocytosis [PMID 29322087]
12. activity of Mamdc4 [PMID 29322087]
   is causally upstream of or within intracellular protein localization [PMID 29322087]

Gene products: Mamdc4